WRKY38 regulon
Arabidopsis thaliana, ATRM (Arabidopsis Transcriptional Regulatory Map)

Regulator gene: AT5G22570, WRKY DNA-binding protein 38

Repressed targets (1):
- PR1 (AT2G14610), pathogenesis-related protein 1: PMID 18776063
